MNXR202605: reaction in the MetaNetX namespace

Reaction: (5'S,6'R)-C-glycyluridine + O2 = uridine-5'-carboxamide + CO2 + H2O
Mass and charge balanced.

The same reaction in each source database:
- Rhea 77179: (5'S,6'R)-C-glycyluridine + O2 = uridine-5'-carboxamide + CO2 + H2O
